Guanine nucleotide-binding protein subunit gamma (STE18, YJR086W, UniProt P18852)

Organism: Saccharomyces cerevisiae S288C
General function: positive regulation of catalytic activity
Specific function: Implicated in the pheromone A- and alpha-factor response pathway. The beta and gamma chains of the putative yeast mating response pathway G protein play a positive role in initiation of the mating response.

Pathways:
Stress-activated signalling pathways: pheromone stress test 1 (PW012843)

Gene Ontology:
Function: positive regulation of catalytic activity; pheromone-dependent signal transduction involved in conjugation with cellular fusion; cytoplasm; plasma membrane; heterotrimeric G-protein complex; signal transducer activity; heterotrimeric G-protein complex cycle; adenylate cyclase-activating G-protein coupled receptor signaling pathway; cAMP-mediated signaling